# Ruscogenin
KEGG drug D08498
Also called: Ruscorectal (TN)

## Properties
- Formula: C27H42O4
- Exact mass: 430.3083
- Mol weight: 430.62

## Efficacy
- Hemorrhoid agent

## Comment
- Same as: C08909

## Cross-references
- CAS: 472-11-7
- PubChem: 96025183
- ChEBI: 8913
- LigandBox: D08498
- NIKKAJI: J5.950A
